MNXR197284: reaction in the MetaNetX namespace

Reaction: octadecanoyl-CoA (MNXM1104352) + sphing-4-enine (MNXM1364421) = N-octadecanoylsphing-4-enine (MNXM1369605) + H(+) (MNXM1) + CoA (MNXM727276)
Mass and charge balanced.

The same reaction in each source database:
- Rhea 36691: sphing-4-enine + octadecanoyl-CoA = N-octadecanoylsphing-4-enine + CoA + H(+)
